Reducing VEGFB accelerates NAFLD and insulin resistance in mice via inhibiting AMPK signaling pathway
Reducing VEGFB accelerates NAFLD and insulin resistance in mice via inhibiting AMPK signaling pathway. Rongrong Li, et al. J Transl Med. 2022;20:341. PMC9338666, F10

Pattern diagram of VEGFB gene participating in NAFLD through AMPK/ACC and AMPK/SREBP1 signal pathway

Automatic matches of the figure's words to Mus musculus gene names (unchecked): Adipoq, Acc, Scd1, Vegfb
